Causal activity model. Organism: Danio rerio.

1. activity of vwa1 [mutant phenotype: PMID 37107596]
   is causally upstream of or within regulation of cartilage condensation [mutant phenotype: PMID 37107596]

Gene products: vwa1

Model: Regulation of cartilage condensation enabled by vwa1 Drer